A drug

Properties
Formula: C8H8N4O4
Exact mass: 224.0546
Mol weight: 224.1735

Efficacy
Antibacterial

Class
Antibacterial
DG01553  5-Nitrofuran antibacterial

The drug described above: Nifuradene (USAN/INN)
KEGG drug D02514

Classification
Drug groups > Antibacterial > DG01553  5-Nitrofuran antibacterial
Antimicrobials > Antibacterials > Bactericidal action > 5-Nitrofurans

Comment
5-Nitrofuran derivative
Same as: C19272

Cross-references
CAS: 555-84-0
PubChem: 17396688
ChEBI: 82352
LigandBox: D02514
NIKKAJI: J6.475K
